FXR1: innate immunity interactions
Curated in InnateDB. Organism: Homo sapiens.

FXR1 interacts with ELAVL1 (physical association; FXR1 rna). anti bait coimmunoprecipitation, epithelial cell, cervical cancer cell line, PMID 19322201
NOS2 interacts with FXR1 (physical association; NOS2 dna). chromatin immunoprecipitation assays, monocyte, peripheral blood, PMID 19864602
SUZ12 interacts with FXR1 (physical association). anti bait coimmunoprecipitation, epithelial cell, prostate gland, PMID 24457600; affinity chromatography technology, PMID 24457600